SynGO synapse annotation of Igsf11
Organism: Mus musculus
Type: Gene Ontology causal activity model
Rationale: Trans-synaptic signaling of postsynaptic cell adhesion molecule IgSF11 is necessary for morphological differentiation of chandelier-cell presynaptic boutons on axon initial segments of upper layer 2/3 pyramidal neurons. Figure 3, S4: CRISPR-Cas9-based LOF experiments and homozygous KO chandelier-cells displayed significant reductions in the number and size of presynaptic boutons compared to controls. EM imaging showed that presynaptic boutons from controls were complete synaptic boutons (n = 9 boutons), while approximately 30% of presynaptic boutons in homozygous KOs displayed incomplete synaptic boutons (four incomplete synapses out of 14 boutons) with lower number of synaptic vesicles near the active zone. Figure 5: "Given that IgSF11 proteins have homophilic adhesion activity (38), it is plausible to assume that IgSF11 in uL2/3 PNs serves as a ligand for IgSF11 in ChCs. If this is the case, then removal of IgSF11 from uL2/3 PNs must cause phenotypes of ChC presynaptic boutons similar to those observed in IgSF11 homo KO ChCs. To test this possibility, we created the condition where IgSF11 is deleted in postsynaptic cells but not ChCs by transplanting WT ChC progenitors into homo KO pups (Fig. 5A). Homo KO cortices appeared to exhibit the normal distribution of layer-specific PN markers such as Cux1 (a supragranular/granular PN marker) and Ctip2 (an infragranular PN marker) (55) at a gross level, validating that basic fate specification of PNs properly occurs in the absence of IgSF11 (fig. S8, A and B). As expected, IgSF11 LOF in postsynaptic cells significantly reduced the total number of AIS boutons, the number of boutons per AIS, and the size of AIS boutons in EP21 ChCs compared to the control condition where het KO pups were used as host animals (Fig. 5, B to F). These results suggest that IgSF11 in target layer PNs is necessary for the formation and morphological differentiation of AIS boutons of ChCs.". Experimental description: M&M: "IgSF11 het (Igsf11+/-) KO male mice and IgSF11 homo (Igsf11-/-) KO female mice were maintained. To obtain Igsf11+/- and Igsf11-/- mice for experiments, Igsf11-/- females were crossed with Igsf11+/- males."

Annotated activities:
1. activity of Igsf11 [confocal microscopy, electron microscopy, knockout: PMID 34261648]
   part of: regulation of presynapse assembly (occurs in cerebral cortex) [PMID 34261648]

Gene products: Igsf11